Pathway figure: Focus on Enterochromaffin Cells among the Enteroendocrine Cells: Localization, Morphology, and Role
Paper: A Focus on Enterochromaffin Cells among the Enteroendocrine Cells: Localization, Morphology, and Role. Rita Rezzani, et al. Int J Mol Sci. 2022 Apr;23(7):3758. PMC8998884, F13

Caption: Schematic description of the biosynthetic pathway of melatonin in enterochromaffin cells of mammals. ANAAT: arylalkylamine-N-acetyl transferase; HIOMT: hydroxindole-O-methyltransferase; EC: enterochromaffin cell; black arrows indicate the reactions. Modified from Pal et al., 2019 [].
